MNXR196316: RXN-13098.c

Reaction: 2-oxoglutarate (MNXM1368744) + H(+) (MNXM1) + CoA (MNXM727276) = 2-oxoglutaryl-CoA(5-) (MNXM1370828) + H2O (WATER)
Mass and charge balanced.
Compounds:
- 2-oxoglutarate (MNXM1368744; chebi:16810), C5H4O5, charge -2, SMILES O=C([O-])CCC(=O)C(=O)[O-]
- H(+) (MNXM1; mnx:PROTON), H, charge 1, SMILES [H+]
- CoA (MNXM727276; chebi:57287), C21H32N7O16P3S, charge -4, SMILES CC(C)(COP(=O)([O-])OP(=O)([O-])OC[C@H]1O[C@@H](N2C=NC3=C2N=CN=C3N)[C@H](O)[C@@H]1OP(=O)([O-])[O-])[C@@H](O)C(=O)NCCC(=O)NCCS
- 2-oxoglutaryl-CoA(5-) (MNXM1370828; chebi:71349), C26H35N7O20P3S, charge -5, SMILES CC(C)(COP(=O)([O-])OP(=O)([O-])OC[C@H]1O[C@@H](N2C=NC3=C2N=CN=C3N)[C@H](O)[C@@H]1OP(=O)([O-])[O-])C(O)C(=O)NCCC(=O)NCCSC(=O)C(=O)CCC(=O)[O-]
- H2O (WATER; mnx:WATER), H2O, charge 0, SMILES [H]O[H]

The same reaction in each source database:
- ModelSEED rxn23383 (RXN-13098.c): H2O + 2-oxoglutaryl-CoA = CoA + 2-Oxoglutarate + H+
